MNXR160340: Delta 5 desaturase (20:5(5Z,8Z,11Z,14Z,17Z)/20:5(5z,8Z,11Z,14Z,17Z))(PC sn-2)

Reaction: Phosphatidylcholine(20:5(5Z,8Z,11Z,14Z,17Z)/20:5(5Z,8Z,11Z,14Z,17Z)) + 2 Ferrocytochrome b5 + 2 NAD(+) + 2 H2O = Phosphatidylcholine(20:5(5Z,8Z,11Z,14Z,17Z)/20:4(8Z,11Z,14Z,17Z)) + 2 NADH + 2 Ferricytochrome b5 + O2
Not balanced or not checked.
Compounds:
- Phosphatidylcholine(20:5(5Z,8Z,11Z,14Z,17Z)/20:5(5Z,8Z,11Z,14Z,17Z)) (MNXM1093792; biggM:pc205n3)
- Ferrocytochrome b5 (MNXM726614; biggM:focytb5)
- NAD(+) (MNXM8; chebi:57540), C21H26N7O14P2, charge -1, SMILES NC(=O)C1=CC=C[N+]([C@@H]2O[C@H](COP(=O)([O-])OP(=O)([O-])OC[C@H]3O[C@@H](N4C=NC5=C4N=CN=C5N)[C@H](O)[C@@H]3O)[C@@H](O)[C@H]2O)=C1
- H2O (WATER; mnx:WATER), H2O, charge 0, SMILES [H]O[H]
- Phosphatidylcholine(20:5(5Z,8Z,11Z,14Z,17Z)/20:4(8Z,11Z,14Z,17Z)) (MNXM1093803; biggM:pc205n3203n3)
- NADH (MNXM10; chebi:57945), C21H27N7O14P2, charge -2, SMILES NC(=O)C1=CN([C@@H]2O[C@H](COP(=O)([O-])OP(=O)([O-])OC[C@H]3O[C@@H](N4C=NC5=C4N=CN=C5N)[C@H](O)[C@@H]3O)[C@@H](O)[C@H]2O)C=CC1
- Ferricytochrome b5 (MNXM726596; biggM:ficytb5)
- O2 (MNXM735438; chebi:15379), O2, charge 0, SMILES O=O

The same reaction in each source database:
- BiGG PCD5DS_EPA_EPA_sn2_c (Delta 5 desaturase (20:5(5Z,8Z,11Z,14Z,17Z)/20:5(5z,8Z,11Z,14Z,17Z))(PC sn-2)): 2 H2O H2O + 2 Nicotinamide adenine dinucleotide + 2 Ferrocytochrome b5 + Phosphatidylcholine(20:5(5Z,8Z,11Z,14Z,17Z)/20:5(5Z,8Z,11Z,14Z,17Z)) = 2 Nicotinamide adenine dinucleotide - reduced + O2 O2 + 2 Ferricytochrome b5 + Phosphatidylcholine(20:5(5Z,8Z,11Z,14Z,17Z)/20:4(8Z,11Z,14Z,17Z))
